cornexistin biosynthetic gene cluster from Paecilomyces divaricatus (MIBiG BGC0001436)

Organism: Paecilomyces divaricatus (NCBI taxon 644132)
Biosynthetic class: PKS, Iterative type I
Locus: MF197864.1. Evidence linking the locus to the compound: Knock-out studies
Annotation: completeness unknown, quality questionable.

Compounds
- cornexistin: C16H20O6, 308.1260 Da; SMILES O=C(OC1=O)C2=C1[C@@H](CCC)[C@H](O)C(C[C@H](O)/C(C2)=C\C)=O; structure evidence: NMR; Mass spectrometry; X-ray crystallography

Genes, in cluster order
- pvL18 (ASK38699.1): putative nonribosomal peptide synthetase-like protein. predicted role: biosynthetic; domain order AMP-binding - TD
- pvL17 (ASK38700.1): putative fumarylacetoacetate hydrolase
- pvL16 (ASK38701.1): hypothetical protein
- pvL15 (ASK38702.1): putative aldo/keto reductase. predicted role: biosynthetic, additional
- pvL14 (ASK38703.1): putative transketolase. predicted role: biosynthetic, additional
- pvL13 (ASK38704.1): cytochrome P450. role: tailoring (shown by knock-out); domains p450
- pvL12 (ASK38705.1): major facilitator superfamily transporter. role: transport
- pvL11 (ASK38706.1): dienelactone hydrolase. role: tailoring (shown by knock-out)
- pvL10 (ASK38707.1): major facilitator superfamily transporter. role: transport
- pvL9 (ASK38708.1): putative serine carboxypeptidase
- pvL8 (ASK38709.1): C6 transcription factor. role: regulation
- pvL7 (ASK38710.1): putative gluconolactonase
- pvL6 (ASK38711.1): citrate synthase-like protein. role: tailoring (shown by knock-out)
- pvL5 (ASK38712.1): dioxygenase. role: tailoring (shown by knock-out); domains 2OG-FeII_Oxy
- pvL4 (ASK38713.1): major facilitator superfamily transporter. role: transport
- pvL3 (ASK38714.1): ketosteroid isomerase-like protein. role: tailoring (shown by knock-out)
- pvL2 (ASK38715.1): 2-methylcitrate dehydratase. role: tailoring
- pvL1 (ASK38716.1): hydrolase 341
- pvpks1 (ASK38717.1): polyketide synthase. role: scaffold biosynthesis (shown by knock-out); domain order PKS_KS(Iterative-KS) - PKS_AT - PKS_DH - PKS_ER - PKS_KR - PKS_PP
- pvR1 (ASK38718.1): PEBP-like protein
- pvR2 (ASK38719.1): putative phosphotransferase. predicted role: biosynthetic, additional; domains APH

References: PMID 28660939